MNXR161282: Phospholipid: diacylglycerol acyltransferase (16:1(9Z)/20:5(5Z,8Z,11Z,14Z,17Z)/18:3(6Z,9Z,12Z))

Reaction: 1,2-Diacyl-sn-glycerol(16:1(9Z)/20:5(5Z,8Z,11Z,14Z,17Z)) (MNXM1091529) + Phosphatidylcholine(20:5(5Z,8Z,11Z,14Z,17Z)/18:3(6Z,9Z,12Z)) (MNXM1093801) = 1-20:5(5Z,8Z,11Z,14Z,17Z)-2-lysophosphatidylcholine (MNXM1091654) + Triacylglycerol (16:1(9Z)/20:5(5Z,8Z,11Z,14Z,17Z)/18:3(6Z,9Z,12Z)) (MNXM1094208)
Not balanced or not checked.
Compounds:
- 1,2-Diacyl-sn-glycerol(16:1(9Z)/20:5(5Z,8Z,11Z,14Z,17Z)) (MNXM1091529; biggM:12dgr1619Z205n3)
- Phosphatidylcholine(20:5(5Z,8Z,11Z,14Z,17Z)/18:3(6Z,9Z,12Z)) (MNXM1093801; biggM:pc205n3183n6)
- 1-20:5(5Z,8Z,11Z,14Z,17Z)-2-lysophosphatidylcholine (MNXM1091654; biggM:1agpc205)
- Triacylglycerol (16:1(9Z)/20:5(5Z,8Z,11Z,14Z,17Z)/18:3(6Z,9Z,12Z)) (MNXM1094208; biggM:tag1619Z205n3183n6)

The same reaction in each source database:
- BiGG PLDAGAT_HDE_EPA_GLNA_PC_7_c (Phospholipid: diacylglycerol acyltransferase (16:1(9Z)/20:5(5Z,8Z,11Z,14Z,17Z)/18:3(6Z,9Z,12Z))): 1-20:5(5Z,8Z,11Z,14Z,17Z)-2-lysophosphatidylcholine + Triacylglycerol (16:1(9Z)/20:5(5Z,8Z,11Z,14Z,17Z)/18:3(6Z,9Z,12Z)) = 1,2-Diacyl-sn-glycerol(16:1(9Z)/20:5(5Z,8Z,11Z,14Z,17Z)) + Phosphatidylcholine(20:5(5Z,8Z,11Z,14Z,17Z)/18:3(6Z,9Z,12Z))
